Organism: Arabidopsis thaliana

Ligands in cell-cell communication lists:
1. AT1G54010: listed by PlantPhoneDB; from IntAct

Receptor: AT2G40270